Allantoinase (gene ALLB, UniProt A1A8H7, HMDBP13640); also called Allantoin-utilizing enzyme

Organism: Escherichia coli APEC O1
EC: 3.5.2.5
Specific function: Catalyzes the conversion of allantoin (5-ureidohydantoin) to allantoic acid by hydrolytic cleavage of the five-member hydantoin ring.
Domains: Amidohydro_1 (PF01979)

Associated metabolites:
Hydantoin

Pathways:
(S)-allantoin degradation; Microbial metabolism in diverse environments (map01120); Purine metabolism (map00230)

Gene Ontology:
Biological process: purine nucleobase metabolic process; allantoin catabolic process
Molecular function: allantoinase activity; cobalt ion binding; zinc ion binding

References:
PMID 17293413